Organism: Homo sapiens
Category: Metabolite Pathway / Disease

Description
Guanidinoacetate Methyltransferase Deficiency (Creatine-Deficiency-Syndrome) is a rare autosomal recessive disease caused by a mutation in the GAMT gene which codes for guanidinoacetate N-methyltransferase. A deficiency in this enzyme results in accumulation of 3-methylglutaconic acid in urine; guanidoacetic acid in urine and serum. Decreased concentrations of creatine are found in serum and urine; and creatinine in plasma, spinal fluid, and urine. Symptoms, which present at birth, include failure to thrive, mental and motor retardation, hyoptonia, and seizures. Treatment includes arginine-restricted diet, sodium benzoate, and L-ornithine hydrochlorate.

Reactions
1. Carbon dioxide + 2 Adenosine triphosphate + Ammonia + Water => Carbamoyl phosphate + Phosphoric acid + 2 Adenosine diphosphate; enzyme: Carbamoyl-phosphate synthase [ammonia], mitochondrial (CPS1); EC 6.3.4.16; in Mitochondrion
2. Carbamoyl phosphate + Ornithine => Citrulline + Phosphate; enzyme: Ornithine carbamoyltransferase, mitochondrial (OTC); EC 2.1.3.3; in Mitochondrial Matrix
3. Transport: 0 Citrulline [Mitochondrial Matrix] + Ornithine [Cytoplasm] => 0 Citrulline [Cytoplasm] + Ornithine [Mitochondrial Matrix]; transporter: Mitochondrial ornithine transporter 1 (SLC25A15)
4. L-Aspartic acid + Citrulline + Adenosine triphosphate => Adenosine monophosphate + Argininosuccinic acid + Pyrophosphate; enzyme: Argininosuccinate synthase (ASS1); EC 6.3.4.5; in Cytoplasm
5. 2 Argininosuccinic acid => Fumaric acid + L-Arginine; enzyme: Argininosuccinate lyase (ASL); EC 4.3.2.1; in Cytoplasm
6. L-Arginine + Water => Ornithine + Urea; enzyme: Arginase-1 (ARG1); EC 3.5.3.1; in Cytoplasm
7. 4 Oxygen + 2 L-Arginine + 3 NADPH => 2 Nitric oxide + 3 NADP + 2 N(omega)-Hydroxyarginine + 4 Water; enzyme: Nitric-oxide synthase, brain (NOS1); EC 1.14.13.39; in Cell Membrane
8. Glycine + L-Arginine <=> Guanidoacetic acid + Ornithine; enzyme: Glycine amidinotransferase, mitochondrial (GATM); EC 2.1.4.1; in Mitochondrial Matrix
9. Guanidoacetic acid + S-Adenosylmethionine => Creatine + S-Adenosylhomocysteine; enzyme: Guanidinoacetate N-methyltransferase (GAMT); EC 2.1.1.2; in Cytoplasm
10. Creatine + Adenosine triphosphate => Phosphocreatine + Adenosine diphosphate; enzyme: Creatine kinase B-type (CKB); EC 2.7.3.2; in Cytoplasm
11. L-Arginine + tRNA(Arg) + Adenosine triphosphate => Adenosine monophosphate + Pyrophosphate + L-Arginyl-tRNA(Arg); enzyme: Probable arginine--tRNA ligase, mitochondrial (RARS2); EC 6.1.1.19; in Mitochondrial Matrix
12. Oxoglutaric acid + Ornithine <=> L-Glutamic γ-semialdehyde + L-Glutamic acid; enzyme: Ornithine aminotransferase, mitochondrial (OAT); EC 2.6.1.13; in Mitochondrial Matrix
13. Water + L-Glutamic acid + NAD => Ammonia + Oxoglutaric acid + NADH; enzyme: Glutamate dehydrogenase 1, mitochondrial (GLUD1); EC 1.4.1.3; in Mitochondrial Matrix
14. L-Glutamic γ-semialdehyde + Water + NAD => L-Glutamic acid + NADH + Hydrogen Ion; enzyme: Delta-1-pyrroline-5-carboxylate dehydrogenase, mitochondrial (ALDH4A1); EC 1.2.1.88; in Mitochondrial Matrix
15. L-Glutamic γ-semialdehyde <=> 1-Pyrroline-5-carboxylic acid; spontaneous; in Mitochondrial Matrix
16. 2 Water + 1-Pyrroline-5-carboxylic acid + NAD <=> L-Glutamic acid + NADH; enzyme: Delta-1-pyrroline-5-carboxylate dehydrogenase, mitochondrial (ALDH4A1); EC 1.2.1.88; in Mitochondrial Matrix
17. 1-Pyrroline-5-carboxylic acid <=> L-Proline; enzyme: Proline dehydrogenase 1, mitochondrial (PRODH); EC 1.5.5.2; in Mitochondrial Matrix
18. L-Proline => D-Proline; in Cytosol
19. D-Proline + Water + Oxygen => 1-Pyrroline-2-carboxylic acid + Hydrogen peroxide + Ammonia; enzyme: D-amino-acid oxidase (DAO); EC 1.4.3.3; in Lysosome
20. Adenosine triphosphate + tRNA(Pro) + L-Proline => Adenosine monophosphate + L-Prolyl-tRNA(Pro) + Pyrophosphate; enzyme: Bifunctional glutamate/proline--tRNA ligase (EPRS1); EC 6.1.1.17; in Cytoplasm
21. L-Proline + NAD => 1-Pyrroline-5-carboxylic acid + NADH; enzyme: Pyrroline-5-carboxylate reductase 2 (PYCR2); EC 1.5.1.2; in Cytoplasm
22. Oxygen + Oxoglutaric acid + L-Proline => 4-Hydroxyproline + Carbon dioxide + Succinic acid; enzyme: Prolyl 4-hydroxylase (P4HA3); EC 1.14.11.2; in Cytoplasm
23. Water + 4-Hydroxyproline + Oxygen => 1-Pyrroline-4-hydroxy-2-carboxylate + Hydrogen peroxide + Ammonia; enzyme: D-amino-acid oxidase (DAO); EC 1.4.3.3; in Lysosome
24. 4-Hydroxyproline <=> Pyrroline hydroxycarboxylic acid; enzyme: Proline dehydrogenase 1, mitochondrial (PRODH); EC 1.5.5.2; in Mitochondrial Matrix
25. NAD + Water + Pyrroline hydroxycarboxylic acid => 4-Hydroxy-L-glutamic acid + NADPH; enzyme: Delta-1-pyrroline-5-carboxylate dehydrogenase, mitochondrial (ALDH4A1); EC 1.2.1.88; in Mitochondrion
26. Oxalacetic acid + 4-Hydroxy-L-glutamic acid => L-Aspartic acid + 4-Hydroxy-2-oxoglutaric acid; enzyme: Aspartate aminotransferase, cytoplasmic (GOT1); in Cytosol
27. 4-Hydroxy-L-glutamic acid <=> L-4-Hydroxyglutamate semialdehyde; enzyme: Proline dehydrogenase 1, mitochondrial (PRODH); EC 1.5.5.2; in Mitochondrion
28. NAD + 4-Hydroxy-L-glutamic acid + Water => NADPH + L-4-Hydroxyglutamate semialdehyde; enzyme: Delta-1-pyrroline-5-carboxylate dehydrogenase, mitochondrial (ALDH4A1); EC 1.2.1.88; in Mitochondrion
29. Pyrroline hydroxycarboxylic acid <=> L-4-Hydroxyglutamate semialdehyde; spontaneous; in Mitochondrion
30. 4-Hydroxyproline + NAD => NADH + Pyrroline hydroxycarboxylic acid; enzyme: Pyrroline-5-carboxylate reductase 2 (PYCR2); EC 1.5.1.2; in Cytoplasm

Linked pathways
D-Arginine and D-Ornithine Metabolism (SMP0000036) via Ornithine, L-Arginine; Alanine Metabolism (SMP0000055) via L-Aspartic acid; Citric Acid Cycle (SMP0000057) via Fumaric acid

Proteins
Delta-1-pyrroline-5-carboxylate dehydrogenase, mitochondrial (ALDH4A1, P30038); Ornithine aminotransferase, mitochondrial (OAT, P04181); Carbamoyl-phosphate synthase [ammonia], mitochondrial (CPS1, P31327); Probable arginine--tRNA ligase, mitochondrial (RARS2, Q5T160); Proline dehydrogenase 1, mitochondrial (PRODH, O43272); Bifunctional glutamate/proline--tRNA ligase (EPRS1, P07814); Prolyl 4-hydroxylase subunit alpha-3 (P4HA3, Q7Z4N8); Aspartate aminotransferase, cytoplasmic (GOT1, P17174); Pyrroline-5-carboxylate reductase 2 (PYCR2, Q96C36); Arginase-1 (ARG1, P05089); Argininosuccinate lyase (ASL, P04424); Glycine amidinotransferase, mitochondrial (GATM, P50440); Creatine kinase B-type (CKB, P12277); D-amino-acid oxidase (DAO, P14920); Argininosuccinate synthase (ASS1, P00966); Mitochondrial ornithine transporter 1 (SLC25A15, Q9Y619); Nitric oxide synthase, brain (NOS1, P29475); Ornithine carbamoyltransferase, mitochondrial (OTC, P00480); Guanidinoacetate N-methyltransferase (GAMT, Q14353); Glutamate dehydrogenase 1, mitochondrial (GLUD1, P00367)

Metabolites
1-Pyrroline-2-carboxylic acid; 1-Pyrroline-4-hydroxy-2-carboxylate; 1-Pyrroline-5-carboxylic acid; 4-Hydroxy-2-oxoglutaric acid; 4-Hydroxy-L-glutamic acid; 4-Hydroxyproline; Adenosine diphosphate; Adenosine monophosphate; Adenosine triphosphate; Ammonia; Argininosuccinic acid; Carbamoyl phosphate; Carbon dioxide; Citrulline; Creatine; D-Proline; Fumaric acid; Glycine; Guanidoacetic acid; Hydrogen Ion; Hydrogen peroxide; L-4-Hydroxyglutamate semialdehyde; L-Arginine; L-Aspartic acid; L-Glutamic acid; L-Glutamic γ-semialdehyde; L-Proline; N(omega)-Hydroxyarginine; NAD; NADH; NADP; NADPH; Nitric oxide; Ornithine; Oxalacetic acid; Oxoglutaric acid; Oxygen; Phosphate; Phosphocreatine; Phosphoric acid; Pyrophosphate; Pyrroline hydroxycarboxylic acid; S-Adenosylhomocysteine; S-Adenosylmethionine; Succinic acid; Urea; Water

References
PMID 15651030, PMID 8651275, PMID 12701824, PMID 19289269, PMID 19030957, PMID 9806879, PMID 6194510, PMID 6321498, PMID 11941481, PMID 3391281, PMID 3463959, PMID 2644168, PMID 9711878, PMID 12955727, PMID 11474210, PMID 3426581, PMID 3377777, PMID 3399399, PMID 3456579, PMID 3816496, PMID 2507357, PMID 8621661

Pathway: Guanidinoacetate Methyltransferase Deficiency (GAMT Deficiency) (SMP0000188, PW000088)